Ortholog: NAD-dependent protein deacetylase sirtuin 3
KEGG ortholog K11413
Symbol: SIRT3, SIR2L3
EC: 2.3.1.286

## Reactions catalysed
- NAD+ + Histone N6-acetyl-L-lysine + H2O <=> Nicotinamide + Histone-L-lysine + O-Acetyl-ADP-ribose + H+ (R10633)
- NAD+ + Protein N6-acetyl-L-lysine + H2O <=> Nicotinamide + Protein lysine + O-Acetyl-ADP-ribose + H+ (R10634)

## Pathways
- Nicotinate and nicotinamide metabolism (map00760)
- Metabolic pathways (map01100)
- Central carbon metabolism in cancer (map05230)

## Functional classification
- KEGG Orthology (KO) > Brite Hierarchies > Protein families: genetic information processing > Chromosome and associated proteins
- Enzymes > 2. Transferases > 2.3  Acyltransferases > 2.3.1  Transferring groups other than aminoacyl groups > 2.3.1.286  protein acetyllysine N-acetyltransferase
- Chromosome and associated proteins > Eukaryotic type > Histone modification proteins > HDACs (histone deacetylases) > SIRTs (sirtuins, class III HDACs)

## Genes in model organisms
- Homo sapiens (human): SIRT3
- Mus musculus (house mouse): Sirt3
- Rattus norvegicus (rat): Sirt3
- Danio rerio (zebrafish): si:dkey-103i16.6, sirt3

## Cross-references
- GO: 0034979

## References
- Ahn BH et al. A role for the mitochondrial deacetylase Sirt3 in regulating energy homeostasis. Proc Natl Acad Sci U S A 105:14447-52 (2008) doi:10.1073/pnas.0803790105
